# [acyl-carrier-protein] S-malonyltransferase
EC 2.3.1.39
Class: Transferases > Acyltransferases > Transferring groups other than aminoacyl groups
Systematic name: malonyl-CoA:[acyl-carrier protein] S-malonyltransferase
Also called: [acyl carrier protein]malonyltransferase; FabD; malonyl coenzyme A-acyl carrier protein transacylase; malonyl transacylase; malonyl transferase; malonyl-CoA-acyl carrier protein transacylase; malonyl-CoA:[acyl-carrier-protein] S-malonyltransferase; malonyl-CoA:ACP transacylase; malonyl-CoA:ACP-SH transacylase; malonyl-CoA:AcpM transacylase; malonyl-CoA:acyl carrier protein transacylase; malonyl-CoA:acyl-carrier-protein transacylase; malonyl-CoA/dephospho-CoA acyltransferase; MAT; MCAT; MdcH

Reaction
malonyl-CoA + an [acyl-carrier protein] = CoA + a malonyl-[acyl-carrier protein]

Reactions in KEGG
Malonyl-CoA + Acyl-carrier protein <=> CoA + Malonyl-[acyl-carrier protein] (R01626)

Substrates
malonyl-CoA; [acyl-carrier protein]

Products
CoA; malonyl-[acyl-carrier protein]

Pathways
Fatty acid biosynthesis (map00061)
Mycolic acid biosynthesis (map00074)
Metabolic pathways (map01100)
Biosynthesis of secondary metabolites (map01110)

Comment
This enzyme, along with EC 2.3.1.38, [acyl-carrier-protein] S-acetyltransferase, is essential for the initiation of fatty-acid biosynthesis in bacteria. This enzyme also provides the malonyl groups for polyketide biosynthesis [7]. The product of the reaction, malonyl-ACP, is an elongation substrate in fatty-acid biosynthesis. In Mycobacterium tuberculosis, holo-ACP (the product of EC 2.7.8.7, holo-[acyl-carrier-protein] synthase) is the preferred substrate [5]. This enzyme also forms part of the multienzyme complexes EC 4.1.1.88, biotin-independent malonate decarboxylase and EC 7.2.4.4, biotin-dependent malonate decarboxylase. Malonylation of ACP is immediately followed by decarboxylation within the malonate-decarboxylase complex to yield acetyl-ACP, the catalytically active species of the decarboxylase [12]. In the enzyme from Klebsiella pneumoniae, methylmalonyl-CoA can also act as a substrate but acetyl-CoA cannot [10] whereas the enzyme from Pseudomonas putida can use both as substrates [11]. The ACP subunit found in fatty-acid biosynthesis contains a pantetheine-4'-phosphate cofactor; that from malonate decarboxylase also contains pantetheine-4'-phosphate but in the form of a 2'-(5-triphosphoribosyl)-3'-dephospho-CoA cofactor.

Orthologs
malonate decarboxylase epsilon subunit (mdcH, K13935)
[acyl-carrier-protein] S-malonyltransferase (fabD, MCAT, K00645): human MCAT; budding yeast MCT1; Arabidopsis EMB3147; E. coli fabD

History
EC 2.3.1.39 created 1972, modified 2006, modified 2008

References
Alberts AW et al. Acetyl-CoA acyl carrier protein transacylase. Methods Enzymol 14:50-53 (1969)
Prescott DJ and Vagelos PR. Acyl carrier protein. Adv Enzymol Relat Areas Mol Biol 36:269-311 (1972) PMID:4561013
Williamson IP and Wakil SJ. Studies on the mechanism of fatty acid synthesis. XVII. Preparation and general properties of acetyl coenzyme A and malonyl coenzyme A-acyl carrier protein transacylases. J Biol Chem 241:2326-32 (1966) PMID:5330116
Joshi VC and Wakil SJ. Studies on the mechanism of fatty acid synthesis. XXVI. Purification and properties of malonyl-coenzyme A--acyl carrier protein transacylase of Escherichia coli. Arch Biochem Biophys 143:493-505 (1971) PMID:4934182
Kremer L et al. Biochemical characterization of acyl carrier protein (AcpM) and malonyl-CoA:AcpM transacylase (mtFabD), two major components of Mycobacterium tuberculosis fatty acid synthase II. J Biol Chem 276:27967-74 (2001) PMID:11373295
Keatinge-Clay AT et al. Catalysis, specificity, and ACP docking site of Streptomyces coelicolor malonyl-CoA:ACP transacylase. Structure 11:147-54 (2003) PMID:12575934
Szafranska AE et al. Kinetic and mechanistic analysis of the malonyl CoA:ACP transacylase from Streptomyces coelicolor indicates a single catalytically competent serine nucleophile at the active site. Biochemistry 41:1421-7 (2002) PMID:11814333
Hoenke S et al. Sequence of a gene cluster from Klebsiella pneumoniae encoding malonate decarboxylase and expression of the enzyme in Escherichia coli. Eur J Biochem 246:530-8 (1997) PMID:9208947
Koo JH and Kim YS. Functional evaluation of the genes involved in malonate decarboxylation by Acinetobacter calcoaceticus. Eur J Biochem 266:683-90 (1999) PMID:10561613
Hoenke S and Dimroth P. Formation of catalytically active acetyl-S-malonate decarboxylase requires malonyl-coenzyme A:acyl carrier protein transacylase as auxiliary enzyme [corrected] Eur J Biochem 259:181-7 (1999) PMID:9914491
Chohnan S et al. Malonate decarboxylase of Pseudomonas putida is composed of five subunits. FEMS Microbiol Lett 169:37-43 (1998) PMID:9851033
Dimroth P and Hilbi H. Enzymic and genetic basis for bacterial growth on malonate. Mol Microbiol 25:3-10 (1997) PMID:11902724
